# exodeoxyribonuclease VII
EC 3.1.11.6
Class: Hydrolases > Acting on ester bonds > Exodeoxyribonucleases producing 5'-phosphomonoesters
Also called: Escherichia coli exonuclease VII; E. coli exonuclease VII; endodeoxyribonuclease VII; exonuclease VII

## Reaction
- Exonucleolytic cleavage in either 5'- to 3'- or 3'- to 5'-direction to yield nucleoside 5'-phosphates

## Comment
- Preference for single-stranded DNA.

## Orthologs
- exodeoxyribonuclease VII small subunit (xseB, K03602): E. coli xseB
- exodeoxyribonuclease VII large subunit (xseA, K03601): E. coli xseA

## History
- EC 3.1.11.6 created 1978

## References
- Chase JW and Richardson CC. Exonuclease VII of Escherichia coli. Purification and properties. J Biol Chem 249:4545-52 (1974) PMID:4602029
- Chase JW and Richardson CC. Exonuclease VII of Escherichia coli. Mechanism of action. J Biol Chem 249:4553-61 (1974) PMID:4602030
